D-glycero-D-manno-heptose 7-phosphate biosynthesis in Geobacter metallireducens (strain ATCC 53774 / DSM 7210 / GS-15)

Class: Carbohydrate biosynthesis

Sub-pathway: D-glycero-alpha-D-manno-heptose 7-phosphate and D-glycero-beta-D-manno-heptose 7-phosphate from sedoheptulose 7-phosphate
Step 1 of 1: Phosphoheptose isomerase, gene gmhA (Gmet_0920), UniProt Q39X62, EC 5.3.1.28
  2 D-sedoheptulose 7-phosphate = D-glycero-alpha-D-manno-heptose 7-phosphate + D-glycero-beta-D-manno-heptose 7-phosphate [RHEA:27489]
  Cofactors: Zn(2+)
  Location: Cytoplasm
  Function: Catalyzes the isomerization of sedoheptulose 7-phosphate in D-glycero-D-manno-heptose 7-phosphate.
  Evidence for the pathway: by sequence model
